fatty acid amide hydrolase
EC 3.5.1.99
Class: Hydrolases > Acting on carbon-nitrogen bonds, other than peptide bonds > In linear amides
Systematic name: fatty acylamide amidohydrolase
Also called: FAAH; oleamide hydrolase; anandamide amidohydrolase

Reaction:
  (1) anandamide + H2O = arachidonic acid + ethanolamine
  (2) oleamide + H2O = oleic acid + NH3

Reactions in KEGG:
  Anandamide + H2O <=> Arachidonate + Ethanolamine (R09536)
  Oleamide + H2O <=> (9Z)-Octadecenoic acid + Ammonia (R09537)

Substrates:
  anandamide; H2O; oleamide

Products:
  arachidonic acid; ethanolamine; oleic acid; NH3

Comment:
  Integral membrane protein, the enzyme is responsible for the catabolism of neuromodulatory fatty acid amides, including anandamide and oleamide, occurs in mammalia.

Orthologs:
  fatty acid amide hydrolase 2 (FAAH2, K19176): human FAAH2
  fatty acid amide hydrolase (FAAH, K15528): human FAAH

History:
  EC 3.5.1.99 created 2009

References:
  Boger DL et al. Fatty acid amide hydrolase substrate specificity. Bioorg Med Chem Lett 10:2613-6 (2000) PMID:11128635
  Patricelli MP et al. Comparative characterization of a wild type and transmembrane domain-deleted fatty acid amide hydrolase: identification of the transmembrane domain as a site  for oligomerization. Biochemistry 37:15177-87 (1998) PMID:9790682
  Patricelli MP and Cravatt BF. Characterization and manipulation of the acyl chain selectivity of fatty acid amide hydrolase. Biochemistry 40:6107-15 (2001) PMID:11352748
